Complex: NLGN1(-SSA-SSB) - NRXN1-beta(-SS4) complex
Organism: Homo sapiens
Complex Portal accession: CPX-909
Also called: Neuroligin-Neurexin complex; Neuroligin-1 - Neurexin-1-beta complex; neurexin/neuroligin complex; Neurexin-Neuroligin complex; NLGN1-NRXN1beta complex
Assembly: Heterotetramer

A cell adhesion complex that forms at synaptic clefts and mediates trans-synaptic signaling. Composed by binding of the extracellular domains of two presynaptic neurexin proteins and two postsynaptic neuroligin proteins. Expression of both subunits is regulated by neuronal activity. Required for synaptic differentiation, maturation and maintenance, dendritic spine remodelling and axon arborisation. Possibly required for synapse formation. Mediates bidirectional synaptic signalling and coupling of presynaptic, Ca2+-dependent synaptic vesicle exocytosis (= neurotransmitter release) with postsynaptic neurotransmitter receptor recruitment. Acts as a molecular switch between excitatory and inhibitory synapses: this complex acts primarily, but not exclusively, on GABAergic, inhibitory synapses that mainly release neurotransmitters GABA and glycine. Mainly found in synaptic clefts of the central nervous system but also at neuromuscular junctions (particularly alpha neurexin-containing complexes). Mutations in the neuroligin dimer interface as well as allosteric affects of mutation in both subunits affect spacial and fear-associated memory and result in autism-related disorders, mental retardation disorders and schizophrenia.

Properties: Heterotetramer composed of 2 neuroligin and 2 neurexin subunits. Each neurexin monomer binds to opposite sites of the central neuroligin dimer in a Ca2+-dependent manner. The effect of Ca2+ on the intermolecular binding is proposed to be allosteric as Ca2+ does not bind directly to neuroligin residues. The subunits bind to each other via the neuroligin ACHE domain and neurexin LNS domains (LNS6 of alpha-neurexins and sole LNS of beta-neurexins). In mammals, there are 3-5 neuroligin genes and 3 neurexin genes. Neuroligin 4 (= neuroligin X) and neuroligin Y have only been characterised in human, with little information available for neuroligin Y. Neuroligin 1 contains 2 splice sites (SSA & SSB), neuroligins 2 & 3 contain 1 splice site (SSA) and neuroligin 4/X probably contains no splice site. Each neurexin gene produces from independent promoters a longer alpha- and a shorter beta neurexin isoform. Alpha-neurexins contain 5 splice sites (SS1-SS5) and beta-neurexins contain 2 splice sites (SS4 & SS5) which leads to almost 4000 potential neurexin variants alone. The most common variants affecting binding and function are restricted to the presence or absence of neuroligin SSB (restricted to neuroligin 1) and neurexin SS4. These combinations are curated in this resource. N-glycosylation of neuroligin SSB (mainly on Asn300 [count based on NLGN1+SSA+SSB]) reduces binding to beta-neurexin SS4 and abolishes binding to alpha-neurexin SS4 as the intermolecular interfaces are proximal to these respective splice insertions.

Gene Ontology: calcium-dependent cell-cell adhesion via plasma membrane cell adhesion molecules (GO:0016339); protein complex involved in cell-cell adhesion (GO:0098635); neuromuscular junction (GO:0031594); GABA-ergic synapse (GO:0098982); positive regulation of synaptic transmission, GABAergic (GO:0032230); neuron cell-cell adhesion (GO:0007158); neuron projection morphogenesis (GO:0048812)

Components:
calcium(2+) (CHEBI:29108), 2 copies
NRXN1 (Neurexin-1-beta, UniProt P58400-1), 2 copies
NLGN1 (Neuroligin-1, UniProt Q8N2Q7), 2 copies

Disease: Schizophrenia [MONDO:0005090]: A severe emotional disorder of psychotic depth characterized by abnormalities in the perception or expression of reality. Characteristically marked by a retreat from reality with delusion formation, hallucinations, emotional disharmony, disorganized thinking, and regressive behaviour. Affects the cognitive and psychomotor functions.; Autism spectrum disorder [EFO:0003756]: Wide continuum of associated cognitive and neurobehavioral disorders, including, but not limited to, three core-defining features: impairments in socialisation, impairments in verbal and nonverbal communication, and restricted and repetitive patterns of behaviours.; Intellectual disability [HP:0001249]: Subnormal intellectual functioning which originates during the developmental period. This has multiple potential etiologies, including genetic defects and perinatal insults. Intelligence quotient (IQ) scores are commonly used to determine whether an individual is mentally retarded. IQ scores between 70 and 79 are in the borderline mentally retarded range. Scores below 67 are in the retarded range.
PDB structures: 3B3Q
Evidence: biological system reconstruction evidence by experimental evidence from mixed species used in manual assertion (ECO:0005543)
References: PMID 18084303, PMID 18006501, PMID 29504935, PMID 18093522, PMID 20510934, PMID 24083347, PMID 20543817, PMID 16242404, PMID 17582332